MNXR171478: [histone H3]-N(6),N(6)-dimethyl-lysine(9) N-methyltransferase

Reaction: N(6),N(6),N(6)-trimethyl-L-lysyl(9)-[histone H3] + S-adenosyl-L-homocysteine = N(6),N(6)-dimethyl-L-lysyl(9)-[histone H3] + S-adenosyl-L-methionine
Not balanced or not checked.
Compounds:
- N(6),N(6),N(6)-trimethyl-L-lysyl(9)-[histone H3] (MNXM1091100; rheaG:15538)
- S-adenosyl-L-homocysteine (MNXM1102167; chebi:57856), C14H20N6O5S, charge 0, SMILES NC1=NC=NC2=C1N=CN2[C@@H]1O[C@H](CSCC[C@H]([NH3+])C(=O)[O-])[C@@H](O)[C@H]1O
- N(6),N(6)-dimethyl-L-lysyl(9)-[histone H3] (MNXM1091103; rheaG:15541)
- S-adenosyl-L-methionine (MNXM1363767; chebi:59789), C15H23N6O5S, charge 1, SMILES C[S+](CC[C@H]([NH3+])C(=O)[O-])C[C@H]1O[C@@H](N2C=NC3=C2N=CN=C3N)[C@H](O)[C@@H]1O
EC numbers: 2.1.1.366 ([histone H3]-N(6),N(6)-dimethyl-lysine(9) N-methyltransferase)

The same reaction in each source database:
- Rhea 60288: N(6),N(6)-dimethyl-L-lysyl(9)-[histone H3] + S-adenosyl-L-methionine = N(6),N(6),N(6)-trimethyl-L-lysyl(9)-[histone H3] + S-adenosyl-L-homocysteine + H(+)
